Relations of Homo sapiens ZIM3 in Comparative Toxicogenomics Database, through Pathway Commons

ZIM3 is affected by benzo[a]pyrene [PMID 27901495]; cadmium atom [PMID 24376830].